Inflammatory responses to DNA damage
Targeting DNA damage in ageing: towards supercharging DNA repair. Arturo Bujarrabal-Dueso, et al. Nat Rev Drug Discov. 2025 Oct;24(10). PMC12825315, F3

DNA damage from different sources, including excessive R-loops, can lead to cytosolic DNA or DNA:RNA hybrids. Extraneous DNA-sensing proteins, such as cGAS, can detect this DNA and induce an immune response by generating 2′3′ cyclic GMP–AMP (cGAMP), which interacts with STING, activating the cGAS-STING pathway. Reducing the amounts of R-loops and cytosolic DNA with nucleases and RNAses or the inhibition of cGAS-STING (with molecules such as hydroxychloroquine (HCQ)) are possible approaches to reduce immune disorders associated with DNA damage. Blue ribbons represent DNA strands and the red ribbon represents an RNA strand
